lithocholate:NADP+ 3-oxidoreductase
KEGG reaction R11145

Equation:
Lithocholic acid + NADP+ <=> 3-Oxo-5beta-cholanate + NADPH + H+

Compounds:
* NADPH (C00005, C21H30N7O17P3)
* NADP+ (C00006, C21H29N7O17P3)
* H+ (C00080, H)
* 3-Oxo-5beta-cholanate (C03070, C24H38O3)
* Lithocholic acid (C03990, C24H40O3)

Substrate-product pairs:
* NADPH / NADP+ (RC00001)
* 3-Oxo-5beta-cholanate / Lithocholic acid (RC00144)

Enzymes:
* 3alpha-hydroxycholanate dehydrogenase (NADP+) (EC 1.1.1.392)

Comment:
* NAD+ (see R04139)

Cross-references:
* RHEA: 47499
